Triclosan
Chironomus riparius, Comparative Toxicogenomics Database, MeSH D014260

Triclosan results in increased expression of mRNA:
- HSP27 (PMID 24297481)
